Ligand: ML315
Type: synthetic organic

Targets:
1. CDC like kinase 1 [CLK1] (inhibitor, inhibition; pIC50 7.2; human; PMID 23642479)
2. CDC like kinase 2 [CLK2] (inhibitor, inhibition; pIC50 6.6; human; PMID 23642479)
3. CDC like kinase 4 [CLK4] (inhibitor, inhibition; pIC50 7.2; human; PMID 23642479)
4. dual specificity tyrosine phosphorylation regulated kinase 1A [DYRK1A] (inhibitor, inhibition; pIC50 6.6; human; PMID 23642479)